Regulated operon: glcU-gdh
Species: Bacillus subtilis 168
Database: DBTBS 4.1

Genes
Genes Synonyms Direction Genome position Function COG ID
glcU ycxE + 444461..445324 COG4975G
gdh
+ 445344..446129 COG1028IQR

Operon evidence: 5' primer extension analysis of gdh; genes downstream of gdh are on the opposite strand; Northern blotting (1.6 kb transcript)
Reference: Rather PN & Moran CP Jr (1988), Lampel KA, et al. (1986), Nakatani Y, et al. (1989), BSORF, Uratani B, Lampel KA, Lipsky RH, Freese E: Molecular Biology of Microbial Differentiation, edited by J.A. Hoch & P. Setlow, American Society for Microbiology, pp. 71-76 (1985)

Promoters

Binding factor Regulation Location Absolute position Binding seq.(cis-element) Experimental evidence
SigG Promoter -40:+7 444390..444436 TTCCGGCGAATAATCACAACAATTCCAGCCAAAATAACAGCAAATAC Rather PN & Moran CP Jr (1988): PE, promoter mutation
SpoVT Negative ND ND ND Bagyan I, et al. (1996): DB

Terminator

Terminator sequence Absolute position Position from stop codon Free energy [kcal/mol] Downstream of
AAAAAGCGACCCAGACATGACATCTGGATCGCTTTCTTTATTAGGCA
     >>>>>>>>>>       <<<<<<<<<<
446139..446165
10..36
-14.3
gdh
